Relations of Homo sapiens RNY4P5 in Comparative Toxicogenomics Database, through Pathway Commons

RNY4P5 is affected by sulforaphane [PMID 26833863].